Reaction: G5-pppR-mRNAs + diphosphate = GTP + CPD-8630
Not balanced or not checked.

The same reaction in each source database:
- ModelSEED: GTP + CPD-8630 = PPi + H+ + G5-pppR-mRNAs

Names: mRNA guanylyltransferase
EC numbers: 2.7.7.50 (mRNA guanylyltransferase)
Source identifiers: ModelSEED rxn40492
MetaNetX MNXR183509
